Data on one enzyme class from the literature (BRENDA) (part 8 of 8)
Reaction: protoheme + 2 H+ = protoporphyrin + Fe2+

Enzyme: EC 4.98.1.1: protoporphyrin ferrochelatase.
Names used:
- FC1 (isoform); Arabidopsis thaliana [Woodson 2011, Scharfenberg 2015, Fan 2019]
- FC2 (isoform); Arabidopsis thaliana [Woodson 2011, Scharfenberg 2015]
- FC2 (plastid ferrochelatase two); Arabidopsis thaliana [Lemke 2021]
- FC2 (plastid ferrochelatase two mutant); Arabidopsis thaliana [Fisher 2021]
- FeC; Chlamydomonas reinhardtii [van Lis 2005]
- FeCH; Synechocystis sp., Synechocystis sp. PCC 6803, Homo sapiens, Escherichia coli, Sus scrofa, Mus musculus, Thermus thermophilus, Saccharomyces cerevisiae, Cyanidioschyzon merolae [Sobotka 2005, Sobotka 2008, Cobbold 2006, Chen 2010, Schimmel 2009, Delaby 2009, Davidson 2009, Miyake 2009, Sudhamsu 2010, Chau 2010, Crooks 2010, Hunter 2010, Sobotka 2011, Chau 2011, Watanabe 2013, Storm 2013, Maio 2019, Pazdernik 2019, Abril 2022, Mansi 2022, Abril 2021]
- ferrochelatase; Plasmodium falciparum, Mus musculus, Homo sapiens, Bacillus subtilis, Saccharomyces cerevisiae, Synechocystis sp., Chironomus sp., Chlamydomonas reinhardtii, Escherichia coli, Synechocystis sp. PCC 6803, Sus scrofa [Varadharajan 2004, Franco 2005, Shi 2006a, Najahi-Missaoui 2005, Kwon 2004, Ohgari 2005, Shi 2004, Lange 2004, Sobotka 2005, Hansson 2006, Shipovskov 2005, Leung 2004, van Lis 2005, Chen 2010, Amo 2009, Schimmel 2009, Delaby 2009, Davidson 2009, Medlock 2009, Miyake 2009, Sudhamsu 2010, Medlock 2021, Maio 2019, Pazdernik 2019, Abril 2022]
- ferrochelatase; further papers [Mansi 2022, Abril 2021]
- ferrochelatase 1 (isoform); Arabidopsis thaliana [Fan 2019]
- ferrochelatase I; Arabidopsis thaliana [Woodson 2011]
- ferrochelatase I (isoform); Oryza sativa Japonica Group [Kang 2010]
- ferrochelatase II (isoform); Oryza sativa Japonica Group [Kang 2010]
- frataxin; Arabidopsis thaliana [Armas 2019]
- HEM15; Neurospora crassa, Phycomyces blakesleeanus, Rhizopus arrhizus, Candida albicans, Cryptococcus neoformans [Idnurm 2010]
- heme synthase; Mus musculus, Homo sapiens, Arabidopsis thaliana [Taketani 2007, Woodson 2011]
- hemH; Bacillus subtilis, Pseudomonas fluorescens, Mycobacterium tuberculosis [Hansson 2011, Baysse 2001, Dailey 2015]
- HemH1; Shewanella loihica [Qiu 2016]
- HemH2; Shewanella loihica [Qiu 2016]
- hFC; Plasmodium falciparum [Varadharajan 2004]
- host red cell ferrochelatase; Plasmodium falciparum [Varadharajan 2004]
- parasite genome-coded ferrochelatase; Plasmodium falciparum [Varadharajan 2004]
- PfFC; Plasmodium falciparum [Varadharajan 2004]
- PPIX ferrochelatase; Bacillus subtilis, Homo sapiens [Hunter 2011]
- protohaem ferrolyase; Synechocystis sp. [Storm 2013]
- protoheme ferro-lyase; Synechocystis sp. PCC 6803 [Pazdernik 2019]
- protoheme ferrolyase; Mus musculus, Homo sapiens [Shi 2004, Medlock 2007a, Wang 2013a]
- protoheme lyase; Rattus norvegicus [McIntyre 2011]
- protoporhyrin IX ferrochelatase; Mus musculus [Shi 2006b, Hunter 2010]
- protoporphyrin (IX) ferrochelatase; Pseudomonas aeruginosa, Pseudomonas putida, Mycobacterium tuberculosis, Azotobacter vinelandii, Myxococcus xanthus, Caulobacter vibrioides, Bdellovibrio bacteriovorus, Porphyromonas gingivalis [Shepherd 2006]
- protoporphyrin IX ferrochelatase; Bacillus subtilis, Homo sapiens [Shipovskov 2005, Hoggins 2007]
- Shew_1140; Shewanella loihica [Qiu 2016]
- Shew_2229; Shewanella loihica [Qiu 2016]
- type II ferrochelatase; Synechocystis sp. [Storm 2013]

References:
[Varadharajan 2004] Varadharajan, S.; Sagar, B.K.; Rangarajan, P.N.; Padmanaban, G. Localization of ferrochelatase in Plasmodium falciparum (2004), Biochem. J., 384, 429-436.
[Franco 2005] Franco, R.; Bai, G.; Prosinecki, V.; Abrunhosa, F.; Ferreira, G.C.; Bastos, M. Porphyrin-substrate binding to murine ferrochelatase: effect on the thermal stability of the enzyme (2005), Biochem. J., 386, 599-605.
[Shi 2006a] Shi, Z.; Franco, R.; Haddad, R.; Shelnutt, J.A.; Ferreira, G.C. The conserved active-site loop residues of ferrochelatase induce porphyrin conformational changes necessary for catalysis (2006), Biochemistry, 45, 2904-2912.
[Najahi-Missaoui 2005] Najahi-Missaoui, W.; Dailey, H.A. Production and characterization of erythropoietic protoporphyric heterodimeric ferrochelatases (2005), Blood, 106, 1098-1104.
[Kwon 2004] Kwon, S.J.; Petri, R.; DeBoer, A.L.; Schmidt-Dannert, C. A high-throughput screen for porphyrin metal chelatases: application to the directed evolution of ferrochelatases for metalloporphyrin biosynthesis (2004), ChemBioChem, 5, 1069-1074.
[Ohgari 2005] Ohgari, Y.; Sawamoto, M.; Yamamoto, M.; Kohno, H.; Taketani, S. Ferrochelatase consisting of wild-type and mutated subunits from patients with a dominant-inherited disease, erythropoietic protoporphyria, is an active but unstable dimer (2005), Hum. Mol. Genet., 14, 327-334.
[Shi 2004] Shi, Z.; Ferreira, G.C. Probing the active site loop motif of murine ferrochelatase by random mutagenesis (2004), J. Biol. Chem., 279, 19977-19986.
[Lange 2004] Lange, H.; Muhlenhoff, U.; Denzel, M.; Kispal, G.; Lill, R. The heme synthesis defect of mutants impaired in mitochondrial iron-sulfur protein biogenesis is caused by reversible inhibition of ferrochelatase (2004), J. Biol. Chem., 279, 29101-29108.
[Sobotka 2005] Sobotka, R.; Komenda, J.; Bumba, L.; Tichy, M. Photosystem II assembly in CP47 mutant of Synechocystis sp. PCC 6803 is dependent on the level of chlorophyll precursors regulated by ferrochelatase (2005), J. Biol. Chem., 280, 31595-31602.
[Hansson 2006] Hansson, M.D.; Lindstam, M.; Hansson, M. Crosstalk between metal ions in Bacillus subtilis ferrochelatase (2006), J. Biol. Inorg. Chem., 11, 325-333.
[Shipovskov 2005] Shipovskov, S.; Karlberg, T.; Fodje, M.; Hansson, M.D.; Ferreira, G.C.; Hansson, M.; Reimann, C.T.; Al-Karadaghi, S. Metallation of the transition-state inhibitor N-methyl mesoporphyrin by ferrochelatase: implications for the catalytic reaction mechanism (2005), J. Mol. Biol., 352, 1081-1090.
[Leung 2004] Leung, Y.K.; Wong, K.F.; Lee, H.K.; Ho, J.W. Cloning and characterization of chironomidae ferrochelatase: copper activation of the purified ferrochelatase (2004), Mol. Cell. Biochem., 262, 225-231.
[van Lis 2005] van Lis, R.; Atteia, A.; Nogaj, L.A.; Beale, S.I. Subcellular localization and light-regulated expression of protoporphyrinogen IX oxidase and ferrochelatase in Chlamydomonas reinhardtii (2005), Plant Physiol., 139, 1946-1958.
[Shepherd 2006] Shepherd, M.; Dailey, T.A.; Dailey, H.A. A new class of [2Fe-2S]-cluster-containing protoporphyrin (IX) ferrochelatases (2006), Biochem. J., 397, 47-52.
[Shi 2006b] Shi, Z.; Ferreira, G.C. Modulation of inhibition of ferrochelatase by N-methylprotoporphyrin (2006), Biochem. J., 399, 21-28.
[Taketani 2007] Taketani, S.; Ishigaki, M.; Mizutani, A.; Uebayashi, M.; Numata, M.; Ohgari, Y.; Kitajima, S. Heme synthase (ferrochelatase) catalyzes the removal of iron from heme and demetalation of metalloporphyrins (2007), Biochemistry, 46, 15054-15061.
[Hoggins 2007] Hoggins, M.; Dailey, H.A.; Hunter, C.N.; Reid, J.D. Direct measurement of metal ion chelation in the active site of human ferrochelatase (2007), Biochemistry, 46, 8121-8127.
[Sobotka 2008] Sobotka, R.; McLean, S.; Zuberova, M.; Hunter, C.N.; Tichy, M. The C-terminal extension of ferrochelatase is critical for enzyme activity and for functioning of the tetrapyrrole pathway in Synechocystis PCC 6803 (2008), J. Bacteriol., 6, 2086-2095.
[Medlock 2007a] Medlock, A.E.; Dailey, T.A.; Ross, T.A.; Dailey, H.A.; Lanzilotta, W.N. A pi-helix switch selective for porphyrin deprotonation and product release in human ferrochelatase (2007), J. Mol. Biol., 373, 1006-1016.
[Cobbold 2006] Cobbold, C.; Roberts, A.; Badminton, M. Erythropoietic protoporphyria: a functional analysis of the leader sequence of human ferrochelatase (2006), Mol. Genet. Metab., 89, 227-232.
[Chen 2010] Chen, W.; Dailey, H.A.; Paw, B.H. Ferrochelatase forms an oligomeric complex with mitoferrin-1 and Abcb10 for erythroid heme biosynthesis (2010), Blood, 116, 628-630.
[Amo 2009] Amo, T.; Kawanishi, N.; Uchida, M.; Fujita, H.; Oyanagi, E.; Utsumi, T.; Ogino, T.; Inoue, K.; Shuin, T.; Utsumi, K.; Sasaki, J. Mechanism of cell death by 5-aminolevulinic acid-based photodynamic action and its enhancement by ferrochelatase inhibitors in human histiocytic lymphoma cell line U937 (2009), Cell Biochem. Funct., 27, 503-515.
[Schimmel 2009] Schimmel, R.J.; Van Tuyll Van Serooskerke, A.M.; Bladergroen, R.S.; Van Steensel, A.M.; van Geel, M.; Pasmans, S.G.; Frank, J. Exclusion of ferrochelatase gene mutations in patients with seasonal palmoplantar keratoderma (2009), Cell. Mol. Biol. (Noisy-le-grand), 55, 111-117.
[Delaby 2009] Delaby, C.; Lyoumi, S.; Ducamp, S.; Martin-Schmitt, C.; Gouya, L.; Deybach, J.C.; Beaumont, C.; Puy, H. Excessive erythrocyte PPIX influences the hematologic status and iron metabolism in patients with dominant erythropoietic protoporphyria (2009), Cell. Mol. Biol. (Noisy-le-grand), 55, 45-52.
[Davidson 2009] Davidson, R.E.; Chesters, C.J.; Reid, J.D. Metal ion selectivity and substrate inhibition in the metal ion chelation catalyzed by human ferrochelatase (2009), J. Biol. Chem., 284, 33795-33799.
[Medlock 2009] Medlock, A.E.; Carter, M.; Dailey, T.A.; Dailey, H.A.; Lanzilotta, W.N. Product release rather than chelation determines metal specificity for ferrochelatase (2009), J. Mol. Biol., 393, 308-319.
[Miyake 2009] Miyake, M.; Ishii, M.; Kawashima, K.; Kodama, T.; Sugano, K.; Fujimoto, K.; Hirao, Y. siRNA-mediated knockdown of the heme synthesis and degradation pathways: modulation of treatment effect of 5-aminolevulinic acid-based photodynamic therapy in urothelial cancer cell lines (2009), Photochem. Photobiol., 85, 1020-1027.
[Sudhamsu 2010] Sudhamsu, J.; Kabir, M.; Airola, M.V.; Patel, B.A.; Yeh, S.R.; Rousseau, D.L.; Crane, B.R. Co-expression of ferrochelatase allows for complete heme incorporation into recombinant proteins produced in E. coli (2010), Protein Expr. Purif., 73, 78-82.
[Chau 2010] Chau, T.T.; Ishigaki, M.; Kataoka, T.; Taketani, S. Porcine ferrochelatase: the relationship between iron-removal reaction and the conversion of heme to Zn-protoporphyrin (2010), Biosci. Biotechnol. Biochem., 74, 1415-1420.
[Crooks 2010] Crooks, D.; Ghosh, M.; Haller, R.; Tong, W.; Rouault, T. Posttranslational stability of the heme biosynthetic enzyme ferrochelatase is dependent on iron availability and intact iron-sulfur cluster assembly machinery (2010), Blood, 115, 860-869.
[Woodson 2011] Woodson, J.D.; Perez-Ruiz, J.M.; Chory, J. Heme synthesis by plastid ferrochelatase I regulates nuclear gene expression in plants (2011), Curr. Biol., 21, 897-903.
[Hunter 2010] Hunter, G.; Ferreira, G. Identification and characterization of an inhibitory metal ion-binding site in ferrochelatase (2010), J. Biol. Chem., 285, 41836-41841.
[Hansson 2011] Hansson, M.D.; Karlberg, T.; Soederberg, C.A.; Rajan, S.; Warren, M.J.; Al-Karadaghi, S.; Rigby, S.E.; Hansson, M. Bacterial ferrochelatase turns human: Tyr13 determines the apparent metal specificity of Bacillus subtilis ferrochelatase (2011), J. Biol. Inorg. Chem., 16, 235-242.
[Kang 2010] Kang, K.; Lee, K.; Park, S.; Lee, S.; Kim, Y.; Back, K. Overexpression of rice ferrochelatase I and II leads to increased susceptibility to oxyfluorfen herbicide in transgenic rice (2010), J. Plant Biol., 53, 291-296.
[Hunter 2011] Hunter, G.A.; Al-Karadaghi, S.; Ferreira, G.C. Ferrochelatase: the convergence of the porphyrin biosynthesis and iron transport pathways (2011), J. Porphyr. Phthalocyanines, 15, 350-356.
[Idnurm 2010] Idnurm, A.; Heitman, J. Ferrochelatase is a conserved downstream target of the blue light-sensing White collar complex in fungi (2010), Microbiology, 156, 2393-2407.
[Sobotka 2011] Sobotka, R.; Tichy, M.; Wilde, A.; Hunter, C.N. Functional assignments for the carboxyl-terminal domains of the ferrochelatase from Synechocystis PCC 6803: the CAB domain plays a regulatory role, and region II is essential for catalysis (2011), Plant Physiol., 155, 1735-1747.
[McIntyre 2011] McIntyre, N.R.; Franco, R.; Shelnutt, J.A.; Ferreira, G.C. Nickel(II) chelatase variants directly evolved from murine ferrochelatase: porphyrin distortion and kinetic mechanism (2011), Biochemistry, 50, 1535-1544.
[Chau 2011] Chau, T.T.; Ishigaki, M.; Kataoka, T.; Taketani, S. Ferrochelatase catalyzes the formation of Zn-protoporphyrin of dry-cured ham via the conversion reaction from heme in meat (2011), J. Agric. Food Chem., 59, 12238-12245.
[Wang 2013a] Wang, Y.; Wu, J.; Ju, J.; Shen, Y. Investigation by MD simulation of the key residues related to substrate-binding and heme-release in human ferrochelatase (2013), J. Mol. Model., 19, 2509-2518.
[Scharfenberg 2015] Scharfenberg, M.; Mittermayr, L.; Von Roepenack-Lahaye, E.; Schlicke, H.; Grimm, B.; Leister, D.; Kleine, T. Functional characterization of the two ferrochelatases in Arabidopsis thaliana (2015), Plant Cell Environ., 38, 280-98.
[Watanabe 2013] Watanabe, S.; Hanaoka, M.; Ohba, Y.; Ono, T.; Ohnuma, M.; Yoshikawa, H.; Taketani, S.; Tanaka, K. Mitochondrial localization of ferrochelatase in a red alga Cyanidioschyzon merolae (2013), Plant Cell Physiol., 54, 1289-1295.
[Storm 2013] Storm, P.; Tibiletti, T.; Hall, M.; Funk, C. Refolding and enzyme kinetic studies on the ferrochelatase of the cyanobacterium Synechocystis sp. PCC 6803 (2013), PLoS ONE, 8, e55569.
[Baysse 2001] Baysse, C.; Matthijs, S.; Pattery, T.; Cornelis, P. Impact of mutations in hemA and hemH genes on pyoverdine production by Pseudomonas fluorescens ATCC17400 (2001), FEMS Microbiol. Lett., 205, 57-63.
[Dailey 2015] Dailey, H.A.; Gerdes, S.; Dailey, T.A.; Burch, J.S.; Phillips, J.D. Noncanonical coproporphyrin-dependent bacterial heme biosynthesis pathway that does not use protoporphyrin (2015), Proc. Natl. Acad. Sci. USA, 112, 2210-2215.
[Qiu 2016] Qiu, D.; Xie, M.; Dai, J.; An, W.; Wei, H.; Tian, C.; Kempher, M.L.; Zhou, A.; He, Z.; Gu, B.; Zhou, J. Differential regulation of the two ferrochelatase paralogues in Shewanella loihica PV-4 in response to environmental stresses (2016), Appl. Environ. Microbiol., 82, 5077-5088 .
[Armas 2019] Armas, A.; Balparda, M.; Terenzi, A.; Busi, M.; Pagani, M.; Gomez-Casati, D. Ferrochelatase activity of plant frataxin (2019), Biochimie, 156, 118-122 .
[Medlock 2021] Medlock, A.E.; Najahi-Missaoui, W.; Shiferaw, M.T.; Albetel, A.N.; Lanzilotta, W.N.; Dailey, H.A. Insight into the function of active site residues in the catalytic mechanism of human ferrochelatase (2021), Biochem. J., 478, 3239-3252 .
[Lemke 2021] Lemke, M.D.; Fisher, K.E.; Kozlowska, M.A.; Tano, D.W.; Woodson, J.D. The core autophagy machinery is not required for chloroplast singlet oxygen-mediated cell death in the Arabidopsis thaliana plastid ferrochelatase two mutant (2021), BMC Plant Biol., 21, 342 .
[Maio 2019] Maio, N.; Kim, K.S.; Holmes-Hampton, G.; Singh, A.; Rouault, T.A. Dimeric ferrochelatase bridges ABCB7 and ABCB10 homodimers in an architecturally defined molecular complex required for heme biosynthesis (2019), Haematologica, 104, 1756-1767 .
[Pazdernik 2019] Pazdernik, M.; Mares, J.; Pilny, J.; Sobotka, R. The antenna-like domain of the cyanobacterial ferrochelatase can bind chlorophyll and carotenoids in an energy-dissipative configuration (2019), J. Biol. Chem., 294, 11131-11143 .
[Fan 2019] Fan, T.; Roling, L.; Meiers, A.; Brings, L.; Ortega-Rodes, P.; Hedtke, B.; Grimm, B. Complementation studies of the Arabidopsis fc1 mutant substantiate essential functions of ferrochelatase 1 during embryogenesis and salt stress (2019), Plant Cell Environ., 42, 618-632 .
[Fisher 2021] Fisher, K.E.; Krishnamoorthy, P.; Joens, M.S.; Chory, J.; Fitzpatrick, J.A.J.; Woodson, J.D. Singlet oxygen leads to structural changes to chloroplasts during their degradation in the Arabidopsis thaliana plastid ferrochelatase two mutant (2021), Plant Cell Physiol., 2021, pcab167 .
[Abril 2022] Abril, B.; Sanchez-Torres, E.; Bou, R.; Benedito, J.; Garcia-Perez, J. Influence of pork liver drying on ferrochelatase activity for zinc protoporphyrin formation (2022), LWT-Food Sci. Technol., 171, 114128.
[Mansi 2022] Mansi, M.; Howley, R.; Chen, B. Methods to measure the inhibition of ABCG2 transporter and ferrochelatase activity to enhance aminolevulinic acid-protoporphyrin IX fluorescence-guided tumor detection and resection (2022), Methods Mol. Biol., 2394, 823-835.
[Abril 2021] Abril, B.; Sanchez-Torres, E.A.; Bou, R.; Garcia-Perez, J.V.; Benedito, J. Ultrasound intensification of ferrochelatase extraction from pork liver as a strategy to improve ZINC-protoporphyrin formation (2021), Ultrason. Sonochem., 78, 105703.